Organism: Shewanella putrefaciens (strain CN-32 / ATCC BAA-453)

Member: 2-dehydro-3-deoxyphosphooctonate aldolase, gene kdsA (Sputcn32_0809), UniProt A4Y3K6, EC 2.5.1.55
  D-arabinose 5-phosphate + phosphoenolpyruvate + H2O = 3-deoxy-alpha-D-manno-2-octulosonate-8-phosphate + phosphate [RHEA:14053]
  Location: Cytoplasm
  Evidence for the pathway: by sequence model
Member: 8-amino-3,8-dideoxy-manno-octulosonate cytidylyltransferase, gene kdsB (Sputcn32_2127), UniProt A4Y7B5, EC 2.7.7.90
  8-amino-3,8-dideoxy-alpha-D-manno-octulosonate + CTP = CMP-8-amino-3,8-dideoxy-alpha-D-manno-oct-2-ulosonate + diphosphate [RHEA:49284]
  Location: Cytoplasm
  Evidence for the pathway: by sequence model

Pathway: lipopolysaccharide biosynthesis (bacterial outer membrane biogenesis) in Shewanella putrefaciens (strain CN-32 / ATCC BAA-453).
